# PTPN14
Type: protein
Organism: Homo sapiens
Identifier: Q15678
Protein name: Tyrosine-protein phosphatase non-receptor type 14

Targets:
- PTPN14 down-regulates BCAR1 by dephosphorylation at Tyr128. PMID 22710723
- PTPN14 down-regulates the activity of CAV1 by dephosphorylation. PMID 32152405
- PTPN14 down-regulates the activity of STAT3 by dephosphorylation. PMID 35259601